Lrrn4 mouse PMID:23069668
Organism: Mus musculus
Type: Gene Ontology causal activity model
Gene products: Lrrn4

Activities:
1. activity of Lrrn4 [direct assay: PMID 23069668]
   occurs in: dorsal root ganglion [PMID 23069668]
2. activity of Lrrn4 [direct assay: PMID 23069668]
   occurs in: neuron [PMID 23069668]